# yurK regulon

Organism: Bacillus subtilis subsp. subtilis str. 168
Source: Abasy Atlas

Repressed targets (6):
- frlB (BSU32610), fructosamine deglycase FrlB: weak evidence
- frlD (BSU32570), fructosamine kinase FrlD: weak evidence
- yurM (BSU32580), fructose-amino acid permease: weak evidence
- yurN (BSU32590), fructose-amino acid permease: weak evidence
- yurO (BSU32600), fructose amino acid-binding lipoprotein: weak evidence
- yurJ (BSU32550), ABC transporter ATP-binding protein: weak evidence

Regulator gene: BSU32560, FrlR transcriptional regulator (GntR family)
